Mechanistic overview of eriodictyol-induced intrinsic and extrinsic apoptotic pathways in cancer cells
Eriodictyol in Cancer Therapy: Reviewing Mechanistic Insights and Translational Opportunities. Sohail Mumtaz, et al. Int J Mol Sci. 2026 Apr;27(7). PMC13072823, F3

Mechanistic overview of eriodictyol-induced intrinsic and extrinsic apoptotic pathways in cancer cells. Eriodictyol activates both extrinsic and intrinsic apoptotic pathways. In the extrinsic pathway, eriodictyol promotes death receptor-mediated recruitment of FADD and activation of caspase-8/10, leading to direct executioner caspase activation and cleavage of BID to truncated BID (tBID). tBID translocates to mitochondria, where eriodictyol simultaneously modulates BCL-2 family proteins by suppressing BCL-2, BCL-XL, and MCL-1 and activating BAX/BAK, resulting in mitochondrial outer membrane permeabilization. This process releases cytochrome c and Second Mitochondria-derived Activator of Caspases (SMAC), triggering APAF1 oligomerization, apoptosome formation, caspase-9 activation, and downstream caspase-3/7 execution. Controlled ROS elevation further amplifies mitochondrial dysfunction and apoptotic commitment. Crosstalk between extrinsic and intrinsic pathways ensures efficient apoptosis and suppression of cancer cell survival. Created in BioRender. Mumtaz, S. (2026) https://BioRender.com/opmijwq

Possible Homo sapiens genes, matched automatically to the figure's text: FADD, MCL1, BID, BAX, APAF1
